osimertinib
Mus musculus, Comparative Toxicogenomics Database, MeSH C000596361

Osimertinib affects the expression of mRNA:
- Atp6v1c1, Cox4i1 (PMID 38734218)

Osimertinib results in decreased phosphorylation of protein:
- Egfr, Stat3 (PMID 35970427)

Osimertinib results in increased expression of mRNA:
- Tcirg1 (PMID 38734218)

Effects on cell and tissue processes:
- osimertinib affects ATP metabolic process, in Heart, Mitochondria (PMID 38734218)
- [osimertinib affects ATP metabolic process] which results in decreased abundance of Adenosine Triphosphate, in Heart, Mitochondria (PMID 38734218)
- osimertinib results in decreased mitochondrion organization, in Myocardium, Mitochondria (PMID 38734218)
- osimertinib results in decreased proton-transporting ATPase activity, rotational mechanism, in Heart, Mitochondria (PMID 38734218)
